Restricted Activation of the NFKB Pathway in Individuals with Latent Tuberculosis Infection after HIF-1A Blockade
Restricted Activation of the NF-κB Pathway in Individuals with Latent Tuberculosis Infection after HIF-1α Blockade. Aline de Oliveira Rezende, et al. Biomedicines. 2022 Apr;10(4):817. PMC9024452, F6

Possible mechanisms activated in PBMCs isolated from individuals with LTBI. (1) After the initial infection, the bacilli reach the lungs and are recognized by alveolar macrophages. (2) In most infected individuals, the bacilli are contained in structures called granulomas. (3) PBMCs are recruited to the site of infection. (4) Mycobacterium tuberculosis produces several virulence factors for cell survival, including ESAT-6, which interacts with toll-like receptor 2, activates proinflammatory cytokines, and modulates IL-15-mediated activation of vitamin-D-dependent antimicrobial pathways. (5) The NF-κB pathway activates transcription factors, such as A20, which is involved in negative feedback inhibition of NF-κB, and HIF-1α, the central regulator of the hypoxic response. (6) Inhibition of HIF-1α results in decreased phosphorylation of NF-κB but increased production of TNF-α, bypassing NF-κB and HIF-1α pathways. The figure was created using Biorender.com. Abbreviations: ESAT-6, early secretory antigen target; HIF-1α, hypoxia-inducible factor 1 alpha; IL, interleukin; Mtb, Mycobacterium tuberculosis; NF-κB, nuclear factor kappa B; TLR-2, toll-like receptor 2; TNF-α, tumor necrosis factor-alpha; Vit, vitamin.

Automatic matches of the figure's words to Homo sapiens gene names (unchecked): TLR2, CYP27B1, VIT, IL18
